FOXE1: pathway-derived functional interactions
Reactome functional interaction network. Organism: Homo sapiens.

- FOXE1 is acted on by [expression control] SUZ12.